Other protein controlling the activity of the phosphorelay

Organism: Bacillus subtilis 168
Source: SubtiWiki functional category

Parent categories: Information processing > Regulation of gene expression > phosphorelay

Genes and their functions:
- phrA (BSU_12440): control of sporulation initiation
   product: phosphatase (rapA) inhibitor
- phrE (BSU_25840): control of sporulation initiation
   product: phosphatase (RapE) regulator
- phrH (BSU_06839): control of sporulation initiation
   product: secreted regulator of the activity of phosphatase rapH
   localization: secreted as hexapeptide TDRNTT [PMID 21908671], uptake by the (oppD-oppF)-(oppB-oppC)-oppA ABC transporter [PMID 21908671]
- ricA (BSU_17020): control of RNase Y activity, see Targets of the Y complex
   product: subunit of the regulatory iron-sulfur containing ricA-ricF-ricT complex
   reaction: the ricA-ricF-ricT complex acts as specificity factor for RNase Y-dependent processing of polycistronic mRNAs, see Targets of the Y complex [PMID 29794222]; the ricA-ricF-ricT complex stimulates spo0A phosphorylation in the phosphorelay [PMID 27501195]
   cofactors: one 4Fe-4S cluster (contributes to the co-ordination of the cluster (with ricF and ricT)) [PMID 31530674]
   localization: cytoplasm [PMID 35326384, 27501195]
- ricF (BSU_14990): control of RNase Y activity, see Targets of the Y complex
   product: subunit of the regulatory iron-sulfur containing ricA-ricF-ricT complex
   reaction: the ricA-ricF-ricT complex acts as specificity factor for RNase Y-dependent processing of polycistronic mRNAs, see Targets of the Y complex [PMID 29794222]; the ricA-ricF-ricT complex stimulates spo0A phosphorylation in the phosphorelay [PMID 27501195]
   cofactors: one 4Fe-4S cluster (contributes to the co-ordination of the cluster (with ricA and ricT)) [PMID 31530674]
   localization: cytoplasm [PMID 35326384, 27501195]
- ricT (BSU_00320): control of RNase Y activity, see Targets of the Y complex
   product: subunit of the regulatory iron-sulfur containing ricA-ricF-ricT complex
   reaction: the ricA-ricF-ricT complex acts as specificity factor for RNase Y-dependent processing of polycistronic mRNAs, see Targets of the Y complex [PMID 29794222]; the ricA-ricF-ricT complex stimulates spo0A phosphorylation in the phosphorelay [PMID 27501195]
   cofactors: two 4Fe-4S clusters (fully co-ordinates one cluster and contributes to the co-ordination of the second (with ricA and ricF)) [PMID 31530674, 28295778]
   localization: cytoplasm [PMID 35326384, 27501195]; cell membrane [PMID 35326384]; cell periphery, depending on RNase Y [PMID 29794222]
